3,6-anhydrogalactofuranose (cpd25499) in ModelSEED biochemistry

formula C6H10O5, charge 0, mass 162.0; SMILES O=C[C@@H](O)[C@@H]1OC[C@H](O)[C@H]1O; InChIKey WZYRMLAWNVOIEX-MOJAZDJTSA-N

Synonyms: (2S)-2-[(2R,3R,4S)-3,4-dihydroxyoxolan-2-yl]-2-hydroxyacetaldehyde; 3,6-anhydro-L-galactofuranose

MetaCyc CPD-8938

Formed in:
- H2O [inside] + ATP [inside] + 3,6-anhydrogalactofuranose [outside] => ADP [inside] + Phosphate [inside] + H+ [inside] + 3,6-anhydrogalactofuranose [inside] (rxn18424, EC 3.6.3.17)
- 3,6-anhydrogalactofuranose [outside] <=> 3,6-anhydrogalactofuranose [inside] (rxn29432)
- H+ [outside] + 3,6-anhydrogalactofuranose [outside] <=> H+ [inside] + 3,6-anhydrogalactofuranose [inside] (rxn29601)
- 3,6-anhydro-alpha-L-galactopyranose <=> 3,6-anhydrogalactofuranose (rxn45604)
Consumed in:
- H2O + 3,6-anhydrogalactofuranose + NAD-P-OR-NOP <=> 2 H+ + NADH-P-OR-NOP + 3,6-anhydro-L-galactonate (rxn42287)